Regulon: NigR regulon
Species: Lactobacillus salivarius subsp. salivarius UCC118
Database: RegPrecise 3
Biological process: Nigerose utilization
Effector: Nigerose-6-phosphate
Regulator family: LacI
Regulator locus tag: LSL_1711
Regulog: NigR - Lactobacillaceae
Regulator type: Transcription factor
Regulation mode: repressor
Size: 12 genes in 2 operons
Method: comparative genomics reconstruction; positions are relative to the first gene's start codon

Regulated operons:
- nigB-nigC-nigD-nigA-ogl-nigR. Site: AACTTGAAACGTTTAAAGTT at -86 (score 7). Genes: nigB (LSL_1716): Nigerose -specific PTS system, EIIB component; nigC (LSL_1715): Nigerose-specific PTS system, EIIC component; nigD (LSL_1714): Nigerose-specific PTS system, EIID component; nigA (LSL_1713): Nigerose-specific PTS system, EIIA component; ogl (LSL_1712): Cytoplasmic oligo-1,6-glucosidase (EC 3.2.1.10), family 13 of glycosyl hydrolase; nigR (LSL_1711): Nigerose utilization regulator, LacI family.
- nigB-nigC-nigD-nigA-ogl-nigR. Site: AACTTGAAACGTTTAAAGTT at -86 (score 7). Genes: nigB (LSL_1716): Nigerose-specific PTS system, EIIB component; nigC (LSL_1715): Nigerose-specific PTS system, EIIC component; nigD (LSL_1714): Nigerose-specific PTS system, EIID component; nigA (LSL_1713): Nigerose-specific PTS system, EIIA component; ogl (LSL_1712): Cytoplasmic oligo-1,6-glucosidase (EC 3.2.1.10), family 13 of glycosyl hydrolase; nigR (LSL_1711): Nigerose utilization repressor, LacI family.
